# Scd4, stearoyl-coenzyme A desaturase 4 (Mus musculus)

Lipid-related gene in the LIPID MAPS Proteome Database (LMP001181). Gene ID 329065. UniProt Q6T707.

Synonyms: ACOD4
Map Location: 19 C3 19
Cofactor: Note=Iron. ;
Similarity: Belongs to the fatty acid desaturase family.
GO function: iron ion binding (IEA); stearoyl-CoA 9-desaturase activity (IDA)
GO process: fatty acid biosynthetic process (IDA)
GO component: endoplasmic reticulum (IEA); integral component of membrane (IEA)
Domains: Fatty acid desaturase, type 1; Fatty acid desaturase, type 1, C-terminal; Fatty acid desaturase, type 1, core